Type: protein
Organism: Homo sapiens

Curated causal relations that act on it:
1. AURKA (Aurora kinase A) up-regulates the activity of [this protein] by phosphorylation at Ser243 (ITVCGKTsLAKEVFG).
  Evidence (PMID 28869606; Homo sapiens, HeLa cell): In addition, Aurora A phosphorylated [this protein] at serine 243, thereby initiating a positive feedback loop necessary for [this protein] to exert its cancer-promoting effects.

Regulated entity: KCTD12
Identifier: Q96CX2
Protein name: BTB/POZ domain-containing protein KCTD12